Regulated entity: CyclinA2/CDK18
Type: complex
Organism: Homo sapiens
Identifier: SIGNOR-C547
Members: CCNA2, CDK18

Curated causal relations that act on it:
- CCNA2 (Cyclin-A2) is a component of CyclinA2/CDK18 (complex).
  Evidence (PMID 33781185): PCTAIRE kinases (PCTKs) are a CDK subfamily, characterized by serine to cysteine mutation in the consensus PSTAIRE motif, involved in binding to the cyclin. One member of this class is PCTK3, which has two isoforms (a and b) and is also known as CDK18. After being activated by cyclin A2 or phosphorylation at Ser12 by PKA, PCTK3 can perform several functions.
- CDK18 (Cyclin-dependent kinase 18) is a component of CyclinA2/CDK18 (complex).
  Evidence (PMID 33781185): PCTAIRE kinases (PCTKs) are a CDK subfamily, characterized by serine to cysteine mutation in the consensus PSTAIRE motif, involved in binding to the cyclin. One member of this class is PCTK3, which has two isoforms (a and b) and is also known as CDK18. After being activated by cyclin A2 or phosphorylation at Ser12 by PKA, PCTK3 can perform several functions.